Organism: Homo sapiens
Source: CollecTRI
Content: signed transcription factor to target gene interactions collected from curated and text-mined resources

Activated targets (3):
- ATF4 (activating transcription factor 4): SIGNOR; PMID 19946894
- BCL2L1 (BCL2 like 1): TRRUST; PMID 18690848
- CDKN1A (cyclin dependent kinase inhibitor 1A): TRRUST; PMID 18690848, 22858377

Repressed targets (1):
- MSL1 (MSL complex subunit 1): TRRUST; PMID 19650074

Targets with no sign in the literature, counted as activated by default (2):
- EP300 (EP300 lysine acetyltransferase): TRRUST; PMID 22858377
- TP53 (tumor protein p53): TRRUST; PMID 22858377

Transcription factor: NUPR1 (nuclear protein 1, transcriptional regulator)
